PLD4 (phospholipase D family, member 4)
Signalling relations curated in SPIKE. Organism: Homo sapiens.

Upstream: MYC inhibits (-) PLD4 by transcription regulation. MYC putative target genes [Zeller 2006, PMID 17093053]